# gsk-3

Organism: Caenorhabditis elegans
Source: iPTMnet
Note: the organism is that of the substrates

Substrates (phosphorylation sites) (1):
- skn-1 (BZIP domain-containing protein;Protein skinhead-1): S483 (RLIMS-P); PMID 28272406
